# Acrodermatitis enteropathica
KEGG disease H00212
Category: Inherited metabolic disorder

Acrodermatitis enteropathica (AEZ) is an autosomal recessive disorder of zinc deficiency caused by defects of a zinc transporter gene. The disorder is characterized by intermittent simultaneous occurrence of diarrhea and dermatitis with failure to thrive.

Genes:
* SLC39A4 (solute carrier family 39 member 4)

Pathways:
* Mineral absorption (hsa04978)

Classification:
* Human diseases in ICD-11 classification > 05 Endocrine, nutritional or metabolic diseases > Metabolic disorders > Disorders of metabolite absorption or transport > 5C64  Disorders of mineral absorption or transport

Cross-references:
* ICD-11: 5C64.20
* MeSH: C538178
* OMIM: 201100

References:
* Maverakis E et al. Acrodermatitis enteropathica and an overview of zinc metabolism. J Am Acad Dermatol 56:116-24 (2007) doi:10.1016/j.jaad.2006.08.015
* Sehgal VN and Jain S. Acrodermatitis enteropathica. Clin Dermatol 18:745-8 (2000) doi:10.1016/S0738-081X(00)00150-4
